Reaction: myo-inositol-trisphosphate phosphohydrolase
KEGG reaction R13245

[Equation]
1D-myo-Inositol 1,2,6-trisphosphate + H2O <=> 1D-myo-Inositol 1,2-bisphosphate + Orthophosphate

[Compounds]
H2O (C00001, H2O)
Orthophosphate (C00009, H3PO4)
1D-myo-Inositol 1,2,6-trisphosphate (C22852, C6H15O15P3)
1D-myo-Inositol 1,2-bisphosphate (C22853, C6H14O12P2)

[Substrate-product pairs]
1D-myo-Inositol 1,2,6-trisphosphate / 1D-myo-Inositol 1,2-bisphosphate (RC00078)

[Enzymes]
multiple inositol-polyphosphate phosphatase (EC 3.1.3.62)

[Orthologs]
multiple inositol-polyphosphate phosphatase / 2,3-bisphosphoglycerate 3-phosphatase (MINPP1, K03103): human MINPP1; Arabidopsis AT1G09870
